MNXR137149: NADH dehydrogenase (Menaquinone 7 & 2 protons)

Reaction: 2 PMF [side 1] + NADH [side 1] + menaquinone-7 [side 1] = 2 PMF [side 2] + menaquinol-7 [side 1] + NAD(+) [side 1]
Not balanced or not checked. Transport between compartments.
Compounds:
- PMF (MNXM01; mnx:PMF), H, charge 1, SMILES [H+]
- NADH (MNXM10; chebi:57945), C21H27N7O14P2, charge -2, SMILES NC(=O)C1=CN([C@@H]2O[C@H](COP(=O)([O-])OP(=O)([O-])OC[C@H]3O[C@@H](N4C=NC5=C4N=CN=C5N)[C@H](O)[C@@H]3O)[C@@H](O)[C@H]2O)C=CC1
- menaquinone-7 (MNXM12236; chebi:44245), C46H64O2, charge 0, SMILES CC(C)=CCC/C(C)=C/CC/C(C)=C/CC/C(C)=C/CC/C(C)=C/CC/C(C)=C/CC/C(C)=C/CC1=C(C)C(=O)C2=CC=CC=C2C1=O
- menaquinol-7 (named as in the source reaction)
- NAD(+) (MNXM8; chebi:57540), C21H26N7O14P2, charge -1, SMILES NC(=O)C1=CC=C[N+]([C@@H]2O[C@H](COP(=O)([O-])OP(=O)([O-])OC[C@H]3O[C@@H](N4C=NC5=C4N=CN=C5N)[C@H](O)[C@@H]3O)[C@@H](O)[C@H]2O)=C1

The same reaction in each source database:
- ModelSEED rxn12665 (NADH dehydrogenase (Menaquinone 7 & 2 protons); NADH5): NADH [inside] + 3 H+ [inside] + Menaquinone 7 [inside] = NAD [inside] + 2 H+ [outside] + mql7 [inside]
